FAM13C (family with sequence similarity 13, member C)
Signalling relations curated in SPIKE. Organism: Homo sapiens.

Interacts with: CCDC85B (Y2H) [PMID 16189514]